7 reactions in ModelSEED biochemistry, ordered through shared intermediates.

1. UDP-glucose + Biochanin A <=> UDP + Biochanin A-beta-D-glucoside
  UDP-glucose:isoflavone 7-O-beta-D-glucosyltransferase, rxn04610; EC 2.4.1.170
2. Malonyl-CoA + Biochanin A-beta-D-glucoside => CoA + H+ + Biochanin A 7-O-(6-O-malonyl-beta-D-glucoside)
  malonyl-CoA:isoflavone-7-O-beta-D-glucoside 6''-O-malonyltransferase, rxn04611; EC 2.3.1.115
3. H2O + Biochanin A 7-O-(6-O-malonyl-beta-D-glucoside) <=> Malonate + Biochanin A-beta-D-glucoside
  RXN-4704.c, rxn23974
4. H2O + ATP + Malonyl-CoA + Biochanin A-beta-D-glucoside => CoA + PPi + AMP + 2 H+ + Biochanin A 7-O-(6-O-malonyl-beta-D-glucoside)
  RXN-4703.c, rxn23973; EC 2.3.1.115
5. Biochanin A + UDP-GLUCOSE <=> UDP + Biochanin A-beta-D-glucoside
  RXN-4702.c, rxn23972; EC 2.4.1.170
6. H2O + Biochanin A-beta-D-glucoside <=> H+ + beta-D-Glucose + Biochanin A
  RXN-4705.c, rxn23975
7. H2O + Biochanin A-beta-D-glucoside <=> D-Glucose + H+ + Biochanin A
  unnamed reaction, rxn47715

These steps belong to the MetaCyc pathway biochanin A conjugates interconversion.
Classes: Interconversions; Isoflavonoid Phytoalexin Biosynthesis; Isoflavonoid Biosynthesis; Phytoalexin Biosynthesis; Activation/Inactivation/Interconversion; Flavonoid Biosynthesis; Phenylpropanoid Derivative Biosynthesis; Secondary Metabolite Biosynthesis